MNXR145004: galactosylglycerol galactohydrolase

Reaction: 3-beta-D-galactosyl-sn-glycerol (MNXM1105770) + H2O (WATER) = D-galactose (MNXM1108176) + glycerol (MNXM89612)
Mass and charge balanced.
EC numbers: 3.2.1.22 (alpha-galactosidase)

The same reaction in each source database:
- KEGG R01104 (galactosylglycerol galactohydrolase): 3-beta-D-Galactosyl-sn-glycerol + H2O <=> D-Galactose + Glycerol
- ModelSEED rxn00819 (Galactosylglycerol galactohydrolase; Alpha-galactosidase; R01104; galactosylglycerol galactohydrolase): H2O + Galactosylglycerol = Glycerol + Galactose
- ModelSEED rxn34772 (galactosylglycerol galactohydrolase; Alpha-galactosidase; Galactosylglycerol galactohydrolase; R_GGGH): H2O + Galactosylglycerol = Glycerol + Galactose
